Organism: Aliivibrio fischeri (strain ATCC 700601 / ES114) (Vibrio fischeri)

Sub-pathway: L-serine from 3-phospho-D-glycerate
Step 2 of 3: Phosphoserine aminotransferase, gene serC (VF_0899), UniProt Q5E6F2, EC 2.6.1.52
  O-phospho-L-serine + 2-oxoglutarate = 3-phosphooxypyruvate + L-glutamate [RHEA:14329]
  4-(phosphooxy)-L-threonine + 2-oxoglutarate = (R)-3-hydroxy-2-oxo-4-phosphooxybutanoate + L-glutamate [RHEA:16573]
  Cofactors: pyridoxal 5'-phosphate
  Location: Cytoplasm
  Function: Catalyzes the reversible conversion of 3-phosphohydroxypyruvate to phosphoserine and of 3-hydroxy-2-oxo-4-phosphonooxybutanoate to phosphohydroxythreonine.
  Evidence for the pathway: by sequence model

Pathway: L-serine biosynthesis (amino-acid biosynthesis) in Aliivibrio fischeri (strain ATCC 700601 / ES114) (Vibrio fischeri).
